Phosphatidylethanolamine biosynthesis in Bacteroides fragilis (strain YCH46)

Class: Phospholipid metabolism

Sub-pathway: phosphatidylethanolamine from CDP-diacylglycerol
Step 2 of 2: Phosphatidylserine decarboxylase proenzyme, gene psd (BF0711), UniProt Q64YG8, EC 4.1.1.65
  a 1,2-diacyl-sn-glycero-3-phospho-L-serine + H(+) = a 1,2-diacyl-sn-glycero-3-phosphoethanolamine + CO2 [RHEA:20828]
  Cofactors: pyruvate
  Location: Cell membrane; Peripheral membrane protein
  Function: Catalyzes the formation of phosphatidylethanolamine (PtdEtn) from phosphatidylserine (PtdSer).
  Evidence for the pathway: by sequence model
